Automatic matches of the figure's words to Homo sapiens gene names (unchecked): FYN, GRB2, FADD, BAD, JUN, BCL2, BAX

Caption: Schematic representation of the MAPK cascade activation and potential cross talk signals. Growth factors binding, and causing activation of, tyrosine kinase receptors, activating mutations of BRAF and RAS, and additional external cell membrane stimuli may cause persistent activation of the MAPK cascade in human cancers. Numerous effectors signals converge on RAF, activated RAF phosphorylates MEK in the cytoplasm, which in turn phosphorylates ERKs that translocates to the nucleus where they phosphorylate and regulate various nuclear and cytoplasmic substrates involved in diverse cellular responses, such as cell proliferation, survival, differentiation, motility, and angiogenesis. RAS may cross-talk with different signalling pathways, e.g. PI3K, to enhance tumorigenesis in cancer cells.
Paper: Targeting the Mitogen-Activated Protein Kinase RAS-RAF Signaling Pathway in Cancer Therapy. Libero Santarpia, et al. Expert Opin Ther Targets. ;16(1):103-119. PMC3457779, Figure 1
Pathway figure: The MAPK cascade activation and potential cross talk signals
